4-aminoethylamino-emodin
organism not stated, Comparative Toxicogenomics Database, MeSH C552996

4-aminoethylamino-emodin results in increased susceptibility to protein:
- INS (PMID 19228266)

Interactions in context:
- 4-aminoethylamino-emodin binds to and results in decreased activity of GSK3B protein (PMID 19228266)
